Curated chemical-gene interactions, Comparative Toxicogenomics Database
Organism: Macaca mulatta

Interactions in context:
- the compound binds to and results in increased activity of MC4R protein (PMID 23048186)

Effects on cell and tissue processes:
- the compound results in increased negative regulation of feeding behavior (PMID 23048186)
- the compound results in increased regulation of adipose tissue development, in Adipose Tissue (PMID 23048186)

Compound: setmelanotide (MeSH C579663)
